Oxidative stress induced by NOX2 contributes to neuropathic pain via plasma membrane translocation of PKCE in rat dorsal root ganglion neurons
Oxidative stress induced by NOX2 contributes to neuropathic pain via plasma membrane translocation of PKCε in rat dorsal root ganglion neurons. Jing Xu, et al. J Neuroinflammation. 2021;18:106. PMC8101139, F8

The mechanism of NOX2-ROS-PKCε signaling pathway contributes to peripheral sensitization and mechanical allodynia

Automatic matches of the figure's words to Homo sapiens gene names (unchecked): CYBB, SOD1, SOD2, SOD3, SMR3A, APOBEC3C, PRKCE, TMC6, TMC8
